DNA polymerase delta complex
Organism: Saccharomyces cerevisiae S288C
Source: CYC2008 curated catalogue

Subunits:
1. POL3
2. POL31
3. POL32

Method: Co-purification, Reconstituted Complex
References: PMID 9677406